An enzyme

Reaction
- (2E,6E)-farnesyl diphosphate + 8 isopentenyl diphosphate = 8 diphosphate + ditrans,octacis-undecaprenyl diphosphate

Reactions in KEGG
- trans,trans-Farnesyl diphosphate + 8 Isopentenyl diphosphate <=> di-trans,poly-cis-Undecaprenyl diphosphate + 8 Diphosphate (R06447)

Substrates
- (2E,6E)-farnesyl diphosphate; isopentenyl diphosphate

Products
- diphosphate; ditrans,octacis-undecaprenyl diphosphate

Pathways
- Peptidoglycan biosynthesis (map00550)
- Terpenoid backbone biosynthesis (map00900)
- Biosynthesis of secondary metabolites (map01110)

This enzyme is ditrans,polycis-undecaprenyl-diphosphate synthase [(2E,6E)-farnesyl-diphosphate specific].
EC 2.5.1.31
Class: Transferases > Transferring alkyl or aryl groups, other than methyl groups > Transferring alkyl or aryl groups, other than methyl groups (only sub-subclass identified to date)
Systematic name: (2E,6E)-farnesyl-diphosphate:isopentenyl-diphosphate cistransferase (adding 8 isopentenyl units)
Also called: di-trans,poly-cis-undecaprenyl-diphosphate synthase; undecaprenyl-diphosphate synthase; bactoprenyl-diphosphate synthase; UPP synthetase; undecaprenyl diphosphate synthetase; undecaprenyl pyrophosphate synthetase; di-trans,poly-cis-decaprenylcistransferase

Comment
- Undecaprenyl pyrophosphate synthase catalyses the consecutive condensation reactions of a farnesyl diphosphate with eight isopentenyl diphosphates, in which new cis-double bonds are formed, to generate undecaprenyl diphosphate that serves as a lipid carrier for peptidoglycan synthesis of bacterial cell wall [3].

Orthologs
- undecaprenyl diphosphate synthase (uppS, K00806): E. coli ispU

History
- EC 2.5.1.31 created 1984, modified 2011

References
- Muth JD and Allen CM. Undecaprenyl pyrophosphate synthetase from Lactobacillus plantarum: a dimeric protein. Arch Biochem Biophys 230:49-60 (1984) PMID:6712246
- Takahashi I and Ogura K. Prenyltransferases of Bacillus subtilis: undecaprenyl pyrophosphate synthetase and geranylgeranyl pyrophosphate synthetase. J Biochem (Tokyo) 92:1527-37 (1982) PMID:6818223
- Guo RT et al. Crystal structures of undecaprenyl pyrophosphate synthase in complex with magnesium, isopentenyl pyrophosphate, and farnesyl thiopyrophosphate: roles of the metal ion and conserved residues in catalysis. J Biol Chem 280:20762-74 (2005) PMID:15788389
- Ko TP et al. Mechanism of product chain length determination and the role of a flexible loop in Escherichia coli undecaprenyl-pyrophosphate synthase catalysis. J Biol Chem 276:47474-82 (2001) PMID:11581264
- Fujikura K et al. Mutational analysis of allylic substrate binding site of Micrococcus luteus B-P 26 undecaprenyl diphosphate synthase. Biochemistry 42:4035-41 (2003) PMID:12680756
- Fujihashi M et al. Crystal structure of cis-prenyl chain elongating enzyme, undecaprenyl diphosphate synthase. Proc Natl Acad Sci U S A 98:4337-42 (2001) PMID:11287651
- Pan JJ et al. Product distribution and pre-steady-state kinetic analysis of Escherichia coli undecaprenyl pyrophosphate synthase reaction. Biochemistry 39:10936-42 (2000) PMID:10978182
- Kharel Y et al. Significance of highly conserved aromatic residues in Micrococcus luteus B-P 26 undecaprenyl diphosphate synthase. J Biochem 134:819-26 (2003) PMID:14769870
